Relations of Homo sapiens MIR203A in Comparative Toxicogenomics Database, through Pathway Commons
Pathway Commons computed the links between genes from records about chemicals. Many just mean that two genes share a chemical or a treatment in the cited papers.

MIR203A changes the state of CASP3 [PMID 23737871]; PTK2 [PMID 23737871].
MIR203A controls expression of ABL1 [PMID 23968727].
MIR203A is affected by 17beta-estradiol [PMID 33419253]; 17beta-hydroxy-5alpha-androstan-3-one [PMID 25846647]; Aroclor 1254 [PMID 27481218]; Arsenic Trioxide [PMID 22072212]; Glucose [PMID 36073553]; Resveratrol [PMID 22016468]; benzo[a]pyrene [PMID 27901495]; bisphenol A [PMID 33419253]; microcystin-LR [PMID 29518473]; sodium arsenite [PMID 29207610, 34032870].